VTI1B (Homo sapiens): relations recorded in PANTHER
The pairs below are inferred automatically from reactions and complexes. Any citations are for those, not for the pair itself.

VTI1B catalyses a step that follows the step catalysed by DDC.
VTI1B catalyses a step that precedes the step catalysed by COMT; MAOA; MAOB.